Complex: Ubiquitin E3 ligase (CUL1, FBXO10, SKP1)
Species: Homo sapiens
Database: CORUM
Description: FBXO10 is a component of a ubiquitin ligase that can target BCL2 protein for degradation.
Functions: ubiquitin-dependent protein catabolic process; positive regulation of apoptotic process
Cell line: HEK 293T cells
Purification: anti tag coimmunoprecipitation
Reference: PMID 23431138

Subunits (3):
- SKP1 (S-phase kinase associated protein 1): S-phase kinase-associated protein 1
- CUL1 (cullin 1): Cullin-1
- FBXO10 (F-box protein 10): F-box only protein 10
